paqr8 (ZFIN:ZDB-GENE-030728-3)
GO-CAM causal activity model. Organism: Danio rerio.

Annotated activities:
- paqr8 acts causally upstream of or within response to steroid hormone [direct assay: PMID 16899559]
- paqr8 acts causally upstream of or within signal transduction [direct assay: PMID 16899559]
- paqr8 has steroid binding [direct assay: PMID 16899559]
Other statements:
- paqr8 (located in plasma membrane) [direct assay: PMID 16899559]